# Mitochondrial 2-oxoisovalerate dehydrogenase complex
Organism: Homo sapiens
Complex Portal accession: CPX-2216
Also called: BCKADH complex; Branched-chain alpha-keto acid dehydrogenase complex; BCKDH complex; BCKDHC
Assembly: Hetero 60-mer

Catalyzes the conversion of alpha-keto acids derived from the branched-chain amino acids leucine, isoleucine and valine. to acyl-CoA and CO2, a step in the catabolism of branched chain amino acids.

Properties: The complex is organized around a probable 24-mer transacylase (E2, DBT) core, to which multiple (approximately 6-12) copies of a heterotetrameric decarboxylase (E1, BCKDHA/BCKDHB) and approximately 6 copies of the dimeric dehydrogenase (E3, DLD) are attached through noncovalent interactions. The lipoyl-bearing domain (LBD) of the E2 core imparts substrate channeling by sequentially visiting different active sites in each of the three E1, E2, and E3 catalytic components, leading to the oxidative decarboxylation of alpha-keto acids. The E1 component is a thiamine diphosphate (ThDP)-dependent enzyme that catalyzes both the ThDP-dependent decarboxylation of alpha-keto acids to produce the alpha-carbanion-ThDP intermediate and the reductive acylation of oxidized lipoylated LBD on E2, forming S-acyldihydrolipoamide.

Gene Ontology: branched-chain alpha-ketoacid dehydrogenase complex (GO:0160157); branched-chain 2-oxo acid dehydrogenase activity (GO:0003863); mitochondrial matrix (GO:0005759); branched-chain amino acid catabolic process (GO:0009083)

Components:
- FAD(3-) (CHEBI:57692), 12 copies
- thiamine(1+) diphosphate(3-) (CHEBI:58937)
- (R)-lipoate (CHEBI:83088)
- DLD (Dihydrolipoyl dehydrogenase, mitochondrial, UniProt P09622), 12 copies
- DBT (Lipoamide acyltransferase component of branched-chain alpha-keto acid dehydrogenase complex, mitochondrial, UniProt P11182), 24 copies
- BCKDHA (2-oxoisovalerate dehydrogenase subunit alpha, mitochondrial, UniProt P12694), 12 copies
- BCKDHB (2-oxoisovalerate dehydrogenase subunit beta, mitochondrial, UniProt P21953), 12 copies

Disease: Maple syrup urine disease [Orphanet:511]: an autosomal recessive inherited disorder caused by mutations in the BCKDHA, BCKDHB, DBT, and DLD genes leading to enzyme defects in the catabolic pathway of the branched-chain amino acids leucine, isoleucine, and valine. Accumulation of these 3 amino acids and their corresponding keto acids leads to encephalopathy and progressive neurodegeneration. Clinical features include mental and physical retardation, feeding problems, and a maple syrup odour to the urine which give the disease its name. The keto acids of the branched-chain amino acids are present in the urine. If untreated, maple syrup urine disease can lead to seizures, coma, and death. The disease is often classified by its pattern of signs and symptoms. The most common and severe form of the disease is the classic type, which becomes apparent soon after birth. Variant forms of the disorder become apparent later in infancy or childhood and are typically milder, but they still involve developmental delay and other medical problems if not treated.
EC: 1.8.1.4, 1.2.4.4, 2.3.1.168
Rhea reactions: RHEA:15045, RHEA:13457, RHEA:18865
Reactome: R-HSA-5693120, R-HSA-70019
PDB structures: 2bff, 2j9f, 2bfb, 1v1m, 2bev, 1ols, 1v1r, 1x7y, 1dtw, 1olu, 1x80, 1x7w, 1olx, 1v11, 1u5b, 1v16, 2bfc, 1x7z, 2bew, 2bfe, 2bfd, 1x7x, 1wci, 2beu, 3RNM
hu.MAP: huMAP3_05959.1
Evidence: biological system reconstruction evidence based on inference from background scientific knowledge used in manual assertion (ECO:0005547)
References: PMID 3593587, PMID 10745006, PMID 17329260